# Insulin secretion
KEGG reference pathway map04911
Class: Organismal Systems > Endocrine system

Pancreatic beta cells are specialised endocrine cells that continuously sense the levels of blood sugar and other fuels and, in response, secrete insulin to maintain normal fuel homeostasis. Glucose-induced insulin secretion and its potentiation constitute the principal mechanism of insulin release. Glucose is transported by the glucose transporter (GLUT) into the pancreatic beta-cell. Metabolism of glucose generates ATP, which inhibits ATP-sensitive K+ channels and causes voltage-dependent Ca2+ influx. Elevation of [Ca2+]i triggers exocytotic release of insulin granules. Insulin secretion is further regulated by several hormones and neurotransmitters. Peptide hormones, such as glucagon-like peptide 1 (GLP-1), increase cAMP levels and thereby potentiate insulin secretion via the combined action of PKA and Epac2. Achetylcholine (ACh), a major parasympathetic neurotransmitter, binds to Gq-coupled receptors and activates phospholipase C- (PLC-), and the stimulatory effects involve activation of protein kinase C (PKC), which stimulates exocytosis. In addition, ACh mobilizes intracellular Ca2+ by activation of IP3 receptors.

Interactions and regulation
- ATP inhibits TRPM4 and ABCC8.
- Calcium cation activates CAMK2.
- GCG activates GLP1R.
- GLP1R activates GNAS.
- GNAS activates ADCY1 group (ADCY1, ADCY2, ADCY3, ADCY4, ADCY5, ADCY6, ADCY7, ADCY8, ADCY9).
- ADCY1 group activates 3',5'-Cyclic AMP.
- 3',5'-Cyclic AMP activates PKA and RAPGEF4.
- PKA activates CREB1 group (CREB1, ATF2, ATF4, CREB3, CREB5, ATF6B), CACNA1C group (CACNA1C, CACNA1D, CACNA1F, CACNA1S), IPF1 and ITPR3.
- PKA inhibits ABCC8.
- IPF1 induces expression of INS.
- CREB1 group induces expression of INS.
- RAPGEF4 activates the complex of RIMS2 + PCLO and RYR2.
- RAPGEF4 inhibits ABCC8.
- The complex of RIMS2 + PCLO activates RAB3A.
- GIP activates GPR119.
- GPR119 activates GNAS.
- ADCYAP activates ADCYAP1R1.
- ADCYAP1R1 activates GNAS and GNAQ/GNA11.
- GNAQ/GNA11 activates PLCB.
- PLCB activates D-myo-Inositol 1,4,5-trisphosphate and Diacylglycerol.
- D-myo-Inositol 1,4,5-trisphosphate activates ITPR3.
- Diacylglycerol activates PRKCA/PRKCB/PRKCG.
- CCK activates CCKAR.
- CCKAR activates GNAQ/GNA11.
- Acetylcholine activates CHRM3.
- CHRM3 activates GNAQ/GNA11.
- Fatty acid activates FFAR1.
- FFAR1 activates GNAQ/GNA11.

Orthologs on the map
- sodium/potassium-transporting ATPase subunit gamma (FXYD domain-containing ion transport regulator 2) (FXYD2, ATP1G1, K01538): human FXYD2
- sodium/potassium-transporting ATPase subunit alpha (ATP1A, K01539) [EC 7.2.2.13]: human ATP1A1, ATP1A2, ATP1A3, ATP1A4
- sodium/potassium-transporting ATPase subunit beta (ATP1B, CD298, K01540): human ATP1B4, ATP1B1, ATP1B2, ATP1B3
- classical protein kinase C alpha type (PRKCA, K02677) [EC 2.7.11.13]: human PRKCA, PRKCB, PRKCG; budding yeast PKC1
- muscarinic acetylcholine receptor M3 (CHRM3, K04131): human CHRM3
- cholecystokinin A receptor (CCKAR, K04194): human CCKAR
- free fatty acid receptor 1 (FFAR1, GPR40, K04325): human FFAR1
- protein kinase A (PKA, K04345) [EC 2.7.11.11]: human PRKACA, PRKACB, PRKACG, PRKX; budding yeast TPK1, TPK3, TPK2
- Rap guanine nucleotide exchange factor 4 (RAPGEF4, EPAC2, K04351): human RAPGEF4
- cyclic AMP-dependent transcription factor ATF-4 (ATF4, CREB2, K04374): human ATF4
- cyclic AMP-dependent transcription factor ATF-2 (ATF2, CREBP1, K04450): human ATF2
- calcium/calmodulin-dependent protein kinase (CaM kinase) II (CAMK2, K04515) [EC 2.7.11.17]: human CAMK2A, CAMK2B, CAMK2D, CAMK2G
- insulin (INS, K04526): human INS
- syntaxin 1A (STX1A, K04560): human STX1A
- glucagon-like peptide 1 receptor (GLP1R, K04581): human GLP1R
- pituitary adenylate cyclase-activating polypeptide type I receptor (ADCYAP1R1, PACAPRI, K04587): human ADCYAP1R1
- guanine nucleotide-binding protein G(s) subunit alpha (GNAS, K04632): human GNAS
- guanine nucleotide-binding protein G(q) subunit alpha (GNAQ, K04634): human GNAQ
- guanine nucleotide-binding protein subunit alpha-11 (GNA11, K04635): human GNA11
- voltage-dependent calcium channel L type alpha-1C (CACNA1C, CAV1.2, K04850): human CACNA1C
- voltage-dependent calcium channel L type alpha-1D (CACNA1D, CAV1.3, K04851): human CACNA1D
- voltage-dependent calcium channel L type alpha-1F (CACNA1F, CAV1.4, K04853): human CACNA1F
- voltage-dependent calcium channel L type alpha-1S (CACNA1S, CAV1.1, K04857): human CACNA1S
- potassium large conductance calcium-activated channel subfamily M alpha member 1 (KCNMA1, KCA1.1, K04936): human KCNMA1
- potassium large conductance calcium-activated channel subfamily M beta member 1 (KCNMB1, K04937): human KCNMB1
- potassium large conductance calcium-activated channel subfamily M beta member 2 (KCNMB2, K04938): human KCNMB2
- potassium large conductance calcium-activated channel subfamily M beta member 3 (KCNMB3, K04939): human KCNMB3
- potassium large conductance calcium-activated channel subfamily M beta member 4 (KCNMB4, K04941): human KCNMB4
- potassium intermediate/small conductance calcium-activated channel subfamily N member 1 (KCNN1, KCA2.1, K04942): human KCNN1
- potassium intermediate/small conductance calcium-activated channel subfamily N member 2 (KCNN2, KCA2.2, K04943): human KCNN2
- potassium intermediate/small conductance calcium-activated channel subfamily N member 3 (KCNN3, KCA2.3, K04944): human KCNN3
- potassium intermediate/small conductance calcium-activated channel subfamily N member 4 (KCNN4, KCA3.1, K04945): human KCNN4
- inositol 1,4,5-triphosphate receptor type 3 (ITPR3, K04960): human ITPR3
- ryanodine receptor 2 (RYR2, K04962): human RYR2
- transient receptor potential cation channel subfamily M member 4 (TRPM4, K04979): human TRPM4
- potassium inwardly-rectifying channel subfamily J member 11 (KCNJ11, KIR6.2, K05004): human KCNJ11
- ATP-binding cassette subfamily C (CFTR/MRP) member 8 (ABCC8, SUR1, K05032): human ABCC8
- cholecystokinin (CCK, K05226): human CCK
- gastric inhibitory polypeptide (GIP, K05258): human GIP
- glucagon (GCG, K05259): human GCG
- pituitary adenylate cyclase-activating polypeptide (ADCYAP, K05262): human ADCYAP1
- potassium large conductance calcium-activated channel subfamily M alpha member 3 (KCNMA3, KCNU1, K05274): human KCNU1
- phosphatidylinositol phospholipase C, beta (PLCB, K05858) [EC 3.1.4.11]: human PLCB1, PLCB2, PLCB3, PLCB4
- cyclic AMP-responsive element-binding protein 1 (CREB1, K05870): human CREB1
- MFS transporter, SP family, solute carrier family 2 (facilitated glucose transporter), member 1 (SLC2A1, GLUT1, K07299): human SLC2A1
- MFS transporter, SP family, solute carrier family 2 (facilitated glucose transporter), member 2 (SLC2A2, GLUT2, K07593): human SLC2A2
- insulin promoter factor 1 (IPF1, PDX1, K07594): human PDX1
- Ras-related protein Rab-3A (RAB3A, K07882): human RAB3A
- adenylate cyclase 1 (ADCY1, K08041) [EC 4.6.1.1]: human ADCY1
- adenylate cyclase 2 (ADCY2, K08042) [EC 4.6.1.1]: human ADCY2
- adenylate cyclase 3 (ADCY3, K08043) [EC 4.6.1.1]: human ADCY3
- adenylate cyclase 4 (ADCY4, K08044) [EC 4.6.1.1]: human ADCY4
- adenylate cyclase 5 (ADCY5, K08045) [EC 4.6.1.1]: human ADCY5
- adenylate cyclase 6 (ADCY6, K08046) [EC 4.6.1.1]: human ADCY6
- adenylate cyclase 7 (ADCY7, K08047) [EC 4.6.1.1]: human ADCY7
- adenylate cyclase 8 (ADCY8, K08048) [EC 4.6.1.1]: human ADCY8
- adenylate cyclase 9 (ADCY9, K08049) [EC 4.6.1.1]: human ADCY9
- glucose-dependent insulinotropic receptor (GPR119, K08424): human GPR119
- cyclic AMP-responsive element-binding protein 5 (CREB5, CREBPA, K09047): human CREB5
- cyclic AMP-responsive element-binding protein 3 (CREB3, K09048): human CREB3, CREB3L4, CREB3L2, CREB3L3, CREB3L1
- cyclic AMP-dependent transcription factor ATF-6 beta (ATF6B, CREBL1, K09049): human ATF6B
- glucokinase (GCK, K12407) [EC 2.7.1.2]: human GCK
- vesicle-associated membrane protein 2 (VAMP2, K13504): human VAMP2
- regulating synaptic membrane exocytosis protein 2 (RIMS2, RIM2, K15297): human RIMS2
- protein piccolo (PCLO, K16882): human PCLO
- synaptosomal-associated protein 25 (SNAP25, K18211): human SNAP25
- classical protein kinase C beta type (PRKCB, K19662) [EC 2.7.11.13]: human PRKCB
- classical protein kinase C gamma type (PRKCG, K19663) [EC 2.7.11.13]: human PRKCG

Compounds
- ATP (C00002)
- Pyruvate (C00022)
- D-Glucose (C00031)
- Calcium cation (C00076)
- D-Glucose 6-phosphate (C00092)
- Fatty acid (C00162)
- Diacylglycerol (C00165)
- Potassium cation (C00238)
- 3',5'-Cyclic AMP (C00575)
- D-myo-Inositol 1,4,5-trisphosphate (C01245)
- Sodium cation (C01330)
- Acetylcholine (C01996)

Related pathways
- Citrate cycle (TCA cycle) (map00020)
- Calcium signaling pathway (map04020)

Cross-references
- GO: 0030073

References
- Seino S et al. Pancreatic beta-cell signaling: toward better understanding of diabetes and its treatment. Proc Jpn Acad Ser B Phys Biol Sci 86:563-77 (2010) doi:10.2183/pjab.86.563
- Jitrapakdee S et al. Regulation of insulin secretion: role of mitochondrial signalling. Diabetologia 53:1019-32 (2010) doi:10.1007/s00125-010-1685-0
- Rorsman P and Braun M. Regulation of insulin secretion in human pancreatic islets. Annu Rev Physiol 75:155-79 (2013) doi:10.1146/annurev-physiol-030212-183754
- Jones PM and Persaud SJ. Protein kinases, protein phosphorylation, and the regulation of insulin secretion from pancreatic beta-cells. Endocr Rev 19:429-61 (1998) PMID:9715374
- MacDonald PE. Signal integration at the level of ion channel and exocytotic function in pancreatic beta-cells. Am J Physiol Endocrinol Metab 301:E1065-9 (2011) doi:10.1152/ajpendo.00426.2011
- Lang J. Molecular mechanisms and regulation of insulin exocytosis as a paradigm of endocrine secretion. Eur J Biochem 259:3-17 (1999) PMID:9914469
- Kieffer TJ and Habener JF. The glucagon-like peptides. Endocr Rev 20:876-913 (1999) doi:10.1210/edrv.20.6.0385
- Girard J. The incretins: from the concept to their use in the treatment of type 2 diabetes. Part A: incretins: concept and physiological functions. Diabetes Metab 34:550-9 (2008) doi:10.1016/j.diabet.2008.09.001
- Holz GG. New insights concerning the glucose-dependent insulin secretagogue action of glucagon-like peptide-1 in pancreatic beta-cells. Horm Metab Res 36:787-94 (2004) doi:10.1055/s-2004-826165
- Holst JJ and Gromada J. Role of incretin hormones in the regulation of insulin secretion in diabetic and nondiabetic humans. Am J Physiol Endocrinol Metab 287:E199-206 (2004) doi:10.1152/ajpendo.00545.2003
- Doyle ME and Egan JM. Mechanisms of action of glucagon-like peptide 1 in the pancreas. Pharmacol Ther 113:546-93 (2007) doi:10.1016/j.pharmthera.2006.11.007
- Kim W and Egan JM. The role of incretins in glucose homeostasis and diabetes treatment. Pharmacol Rev 60:470-512 (2008) doi:10.1124/pr.108.000604
- Seino S et al. Roles of cAMP signalling in insulin granule exocytosis. Diabetes Obes Metab 11 Suppl 4:180-8 (2009) doi:10.1111/j.1463-1326.2009.01108.x
- Tengholm A. Cyclic AMP dynamics in the pancreatic beta-cell. Ups J Med Sci 117:355-69 (2012) doi:10.3109/03009734.2012.724732
- Holz GG. Epac: A new cAMP-binding protein in support of glucagon-like peptide-1 receptor-mediated signal transduction in the pancreatic beta-cell. Diabetes 53:5-13 (2004) doi:10.2337/diabetes.53.1.5
- Gloerich M and Bos JL. Epac: defining a new mechanism for cAMP action. Annu Rev Pharmacol Toxicol 50:355-75 (2010) doi:10.1146/annurev.pharmtox.010909.105714
- Bos JL. Epac proteins: multi-purpose cAMP targets. Trends Biochem Sci 31:680-6 (2006) doi:10.1016/j.tibs.2006.10.002
- Filipsson K et al. The neuropeptide pituitary adenylate cyclase-activating polypeptide and islet function. Diabetes 50:1959-69 (2001) doi:10.2337/diabetes.50.9.1959
- Kebede MA et al. Lipid receptors and islet function: therapeutic implications? Diabetes Obes Metab 11 Suppl 4:10-20 (2009) doi:10.1111/j.1463-1326.2009.01114.x
- Morgan NG and Dhayal S. G-protein coupled receptors mediating long chain fatty acid signalling in the pancreatic beta-cell. Biochem Pharmacol 78:1419-27 (2009) doi:10.1016/j.bcp.2009.07.020
- PubMed ids linked to this entry: 10605628, 11522660, 14693691, 15271645, 15655710, 17084085, 17306374, 19036624, 19074620, 19660440, 19817784, 19817800, 20055708, 20225132, 20551594, 21934040, 22970724, 22974438, 9715374, 9914469
